Organism: Homo sapiens

Regulation collected from pathway and interaction resources:
- JAK1 (Tyrosine-protein kinase JAK1) acts on [this gene product] [HPRD, PhosphoPoint; PMID 15277531]
- KIF5B (Kinesin-1 heavy chain) activates [this gene product] [SIGNOR; PMID 17532644]
- TYK2 (Non-receptor tyrosine-protein kinase TYK2) acts on [this gene product] [HPRD, PhosphoPoint; PMID 15277531]
- FOXP3 (Forkhead box protein P3) regulates transcription of [this gene product] [HTRIdb; PMID 20554955]

Intercellular roles and location: intracellular, transmembrane, transmembrane predicted

Target: JAKMIP1
Identifier: Q96N16
Protein name: Janus kinase and microtubule-interacting protein 1